Butin (cpd06509) in ModelSEED biochemistry

formula C15H12O5, charge 0, mass 272.0; SMILES O=C1C[C@@H](c2ccc(O)c(O)c2)Oc2cc(O)ccc21; InChIKey MJBPUQUGJNAPAZ-AWEZNQCLSA-N

Synonyms: (-)-Butin; (2S)-2-(3,4-dihydroxyphenyl)-7-hydroxy-2,3-dihydrochromen-4-one; (2S)-7,3',4'-trihydroxyflavanone; 7,3',4'-Trihydroxyflavanone; 7,3',4'-trihydroxyflavanone

KEGG C09614; MetaCyc CPD-19294

Formed in:
- Butein => Butin (rxn07785, EC 5.5.1.6)
- NADPH + O2 + H+ + Liquiritigenin => H2O + NADP + Butin (rxn07792, EC 1.14.13.21)
Consumed in:
- O2 + 2-Oxoglutarate + Butin => CO2 + Succinate + Fustin (rxn07787, EC 1.14.11.9)